SHC1 (SGD:S000000898)
GO-CAM causal activity model. Organism: Saccharomyces cerevisiae S288C.

Annotated activities:
- SHC1 has enzyme activator activity; input CHS3 [genetic interaction: PMID 11918806]
- SHC1 acts in ascospore formation [direct assay: PMID 11918806]
- SHC1 acts in chitin biosynthetic process [genetic interaction: PMID 11918806]
Other statements:
- SHC1 (located in prospore membrane) [direct assay: PMID 15755916]